Curated chemical-gene interactions, Comparative Toxicogenomics Database
Organism: Cricetulus griseus

The compound results in increased phosphorylation of protein:
- AKT1, INSR (PMID 22384078)

The compound affects the localization of protein:
- SLC2A4 (PMID 22384078)

Interactions in context:
- the compound promotes the reaction [INS protein results in increased phosphorylation of AKT1 protein] (PMID 22384078)
- the compound promotes the reaction [INS protein affects the localization of SLC2A4 protein] (PMID 22384078)
- the compound promotes the reaction [INS protein results in increased phosphorylation of INSR protein] (PMID 22384078)

Compound: rutamarin (MeSH C022850)
